Possible Homo sapiens genes, matched automatically to the figure's text: LPA, RHOA, CRKL, ROCK1, EPHA2

Caption: Two parallel pathways are required for Abl-dependent cell detachment. Activation of Abl kinase by ephrin-A1 disrupts the CrkII–C3G complex to lower the levels of Rap1-GTP and thus reduces the affinity of β1 integrin. In parallel, serum factors such as LPA strongly activate the Rho–ROCK1 pathway to stimulate cellular contractility. The combination of a reduced level of cell adhesion and a high level of cellular contractility causes cell detachment from the extracellular matrix.
Paper: Induction of cell retraction by the combined actions of Abl–CrkII and Rho–ROCK1 signaling. XiaoDong Huang, et al. J Cell Biol. 2008 Nov 17;183(4):711-723. PMC2582888, F8
Pathway figure: Two parallel pathways are required for Abl-dependent cell detachment
